# S-adenosyl-L-methionine:L-histidine Nalpha-methyltransferase
KEGG reaction R10523

Equation
S-Adenosyl-L-methionine + L-Histidine <=> S-Adenosyl-L-homocysteine + Nalpha-Methylhistidine

Compounds
* S-Adenosyl-L-methionine (C00019, C15H22N6O5S)
* S-Adenosyl-L-homocysteine (C00021, C14H20N6O5S)
* L-Histidine (C00135, C6H9N3O2)
* Nalpha-Methylhistidine (C03298, C7H11N3O2)

Substrate-product pairs
* S-Adenosyl-L-methionine / S-Adenosyl-L-homocysteine (RC00003)
* L-Histidine / Nalpha-Methylhistidine (RC00190)

Enzymes
* L-histidine Nalpha-methyltransferase (EC 2.1.1.44)

Comment
* the first step of three-step reaction (see R01169, R10523+R10524+R04436)

Cross-references
* RHEA: 38478
